MNXR197588: UDP-glucose:beta-D-gentiobiosylcrocetin 8'-O-D-glucosyltransferase

Reaction: UDP (MNXM1102128) + beta-D-gentiobiosyl beta-D-glucosyl crocetin (MNXM3929) = UDP-alpha-D-glucose (MNXM1364019) + beta-D-gentiobiosyl crocetin (MNXM1369546)
Mass and charge balanced.
Compounds:
- UDP (MNXM1102128; chebi:58223), C9H11N2O12P2, charge -3, SMILES O=C1C=CN([C@@H]2O[C@H](COP(=O)([O-])OP(=O)([O-])[O-])[C@@H](O)[C@H]2O)C(=O)N1
- beta-D-gentiobiosyl beta-D-glucosyl crocetin (MNXM3929; chebi:62771), C38H54O19, charge 0, SMILES CC(/C=C/C=C(\C)C(=O)O[C@@H]1O[C@H](CO)[C@@H](O)[C@H](O)[C@H]1O)=C\C=C\C=C(C)\C=C\C=C(/C)C(=O)O[C@@H]1O[C@H](CO[C@@H]2O[C@H](CO)[C@@H](O)[C@H](O)[C@H]2O)[C@@H](O)[C@H](O)[C@H]1O
- UDP-alpha-D-glucose (MNXM1364019; chebi:58885), C15H22N2O17P2, charge -2, SMILES O=C1C=CN([C@@H]2O[C@H](COP(=O)([O-])OP(=O)([O-])O[C@H]3O[C@H](CO)[C@@H](O)[C@H](O)[C@H]3O)[C@@H](O)[C@H]2O)C(=O)N1
- beta-D-gentiobiosyl crocetin (MNXM1369546; chebi:62770), C32H43O14, charge -1, SMILES CC(/C=C/C=C(\C)C(=O)[O-])=C\C=C\C=C(C)\C=C\C=C(/C)C(=O)O[C@@H]1O[C@H](CO[C@@H]2O[C@H](CO)[C@@H](O)[C@H](O)[C@H]2O)[C@@H](O)[C@H](O)[C@H]1O
EC numbers: 2.4.1.271 (crocetin glucosyltransferase)

The same reaction in each source database:
- KEGG R09759 (UDP-glucose:beta-D-gentiobiosylcrocetin 8'-O-D-glucosyltransferase): UDP-glucose + beta-D-Gentiobiosyl crocetin <=> UDP + trans-Crocetin (beta-D-glucosyl) (beta-D-gentibiosyl) ester
- Rhea 31471: beta-D-gentiobiosyl crocetin + UDP-alpha-D-glucose = beta-D-gentiobiosyl beta-D-glucosyl crocetin + UDP
- ModelSEED rxn16603 (UDP-glucose:beta-D-gentiobiosylcrocetin 8'-O-D-glucosyltransferase; R09759; UDP-glucose:crocetin 8-O-D-glucosyltransferase; crocetin GTase; crocetin glucosyltransferase; gentiobiosyl crocetin glucosyltransferase): UDP-glucose + H+ + beta-D-Gentiobiosyl crocetin = UDP + trans-Crocetin (beta-D-glucosyl) (beta-D-gentibiosyl) ester
- ModelSEED rxn24951 (UDP-glucose:crocetin 8-O-D-glucosyltransferase; RXN-8475.c; crocetin GTase; crocetin glucosyltransferase): H+ + beta-D-Gentiobiosyl crocetin + UDP-GLUCOSE = UDP + trans-Crocetin (beta-D-glucosyl) (beta-D-gentibiosyl) ester
